Organism: Arabidopsis thaliana
Source: AraCyc 15.0

Steps:
1. (3S)-2,3-epoxy-2,3-dihydrosqualene => lupeol (EC 5.4.99.41)
   enzyme: lupeol synthase, encoded by AT1G78500.1; evidence: author statement, experimental, PMID 11247608, 17263431
   enzyme: lupeol synthase, encoded by AT1G78970.1, AT1G66960.2, AT1G78480.1, LUP2 (AT1G78960.1); evidence: computational
   enzyme: lupeol synthase, encoded by LUP1 (AT1G78970.2); evidence: experimental, PMID 9883589, 10930257

Genes (5): AT1G78500, LUP1, LUP5, AT1G78480, LUP2

Pathway name: lupeol biosynthesis

Identifier: PWY-112
Pathway class: Triterpenoid Biosynthesis
Evidence: experimental
References: PMID 10930257, 9883589

Summary:
General Information: Thousands of nonsteroidal triterpenes have been identified and, in spite of their elusive functions, the ubiquity of these compounds among higher plants implies that they are essential. Lupeol is a pentacyclic triterpene present in plants but not fungi and animals. Lupeol displays anti-inflammatory properties when administered to rats, yet, unlike other non-steroidal anti-inflammatory drugs, had no antinociceptive, anti-pyretic and ulcerogenic actions [PMID 11378285]. Lupeol was also reported to be involved in apoptosis [PMID 14719056].

Key Notes on the Enzymes: Lupeol is synthesized by oxidosqualene cyclases from oxidosqualene. These enzymes catalyze the cyclization, rearrangement and deprotonation of oxidosqualene to simultaneously form a variety of triterpene compounds in varying amounts. The first lupeol synthase identified from Arabidopsis thaliana was thus shown to catalyze the formation of -not only- lupeol but lupan-3β,20-diol, β-amyrin, germanicol, taraxasterol and Ψ-taraxasterol [PMID 10930257].
